Pathway figure: Engineering of Escherichia coli for direct and modulated biosynthesis of poly(3-hydroxybutyrate-co-3-hydroxyvalerate) copolymer using unrelated carbon sources
Paper: Engineering of Escherichia coli for direct and modulated biosynthesis of poly(3-hydroxybutyrate-co-3-hydroxyvalerate) copolymer using unrelated carbon sources. Kajan Srirangan, et al. Sci Rep. 2016;6:36470. PMC5098226, F1
Automatic matches of the figure's words to Homo sapiens gene names (unchecked): LDHA, C2, ACHE

Caption: Heterologous enzymes from Cupriavidus necator (CN) are shown in green text. The fermentative pathway for glycerol dissimilation is presented in a light green box and the respiratory pathway for glycerol dissimilation is presented in a yellow box. The activated Sleeping beauty mutase (Sbm) pathway is presented in a purple box. Red and blue arrows represent the route to the C2- and C3-fementative products, respectively. The C2-fermentative pathway is presented in a red box, while the C3-fermentative pathway is presented in a blue box. Relevant enzymes for production of various fermentative products as well as the enzymes of the respiratory and fermentative glycerol pathways and the Sbm pathway are in blue text. Disrupted metabolic pathways are indicated with a cross (X) symbol.
